# protease Do-like 1, chloroplastic
KEGG ortholog K25895
Symbol: DEGP1
EC: 3.4.21.-

Functional classification
* KEGG Orthology (KO) > Brite Hierarchies > Protein families: metabolism > Peptidases and inhibitors
* Peptidases and inhibitors > Serine peptidases > Family S1: chymotrypsin family

Genes in model organisms
* Arabidopsis thaliana (thale cress): DEG1
* Oryza sativa japonica (Japanese rice): 4339651

References
* Itzhaki H et al. Identification and characterization of DegP, a serine protease associated with the luminal side of the thylakoid membrane. J Biol Chem 273:7094-8 (1998) PMID:9507020
